Organism: Carboxydothermus hydrogenoformans (strain ATCC BAA-161 / DSM 6008 / Z-2901)

Sub-pathway: 5-amino-1-(5-phospho-D-ribosyl)imidazole from N(2)-formyl-N(1)-(5-phospho-D-ribosyl)glycinamide
Step 1 of 2: Phosphoribosylformylglycinamidine synthase subunit PurL, gene purL (CHY_1074), UniProt Q3AD64, EC 6.3.5.3
  N(2)-formyl-N(1)-(5-phospho-beta-D-ribosyl)glycinamide + L-glutamine + ATP + H2O = 2-formamido-N(1)-(5-O-phospho-beta-D-ribosyl)acetamidine + L-glutamate + ADP + phosphate + H(+) [RHEA:17129]
  Location: Cytoplasm
  Function: Part of the phosphoribosylformylglycinamidine synthase complex involved in the purines biosynthetic pathway. Catalyzes the ATP-dependent conversion of formylglycinamide ribonucleotide (FGAR) and glutamine to yield formylglycinamidine ribonucleotide (FGAM) and glutamate. The FGAM synthase complex is composed of three subunits. PurQ produces an ammonia molecule by converting glutamine to glutamate. PurL transfers the ammonia molecule to FGAR to form FGAM in an ATP-dependent manner. PurS interacts with PurQ and PurL and is thought to assist in the transfer of the ammonia molecule from PurQ to PurL.
  Evidence for the pathway: by sequence model
Step 1 of 2: Phosphoribosylformylglycinamidine synthase subunit PurQ, gene purQ (CHY_1073), UniProt Q3AD65, EC 6.3.5.3, 3.5.1.2
  N(2)-formyl-N(1)-(5-phospho-beta-D-ribosyl)glycinamide + L-glutamine + ATP + H2O = 2-formamido-N(1)-(5-O-phospho-beta-D-ribosyl)acetamidine + L-glutamate + ADP + phosphate + H(+) [RHEA:17129]
  L-glutamine + H2O = L-glutamate + NH4(+) [RHEA:15889]
  Location: Cytoplasm
  Function: Part of the phosphoribosylformylglycinamidine synthase complex involved in the purines biosynthetic pathway. Catalyzes the ATP-dependent conversion of formylglycinamide ribonucleotide (FGAR) and glutamine to yield formylglycinamidine ribonucleotide (FGAM) and glutamate. The FGAM synthase complex is composed of three subunits. PurQ produces an ammonia molecule by converting glutamine to glutamate. PurL transfers the ammonia molecule to FGAR to form FGAM in an ATP-dependent manner. PurS interacts with PurQ and PurL and is thought to assist in the transfer of the ammonia molecule from PurQ to PurL.
  Evidence for the pathway: by sequence model
Step 2 of 2: Phosphoribosylformylglycinamidine cyclo-ligase, gene purM (CHY_1076), UniProt Q3AD62, EC 6.3.3.1
  2-formamido-N(1)-(5-O-phospho-beta-D-ribosyl)acetamidine + ATP = 5-amino-1-(5-phospho-beta-D-ribosyl)imidazole + ADP + phosphate + H(+) [RHEA:23032]
  Location: Cytoplasm
  Evidence for the pathway: by sequence model

Pathway: IMP biosynthesis via de novo pathway (purine metabolism) in Carboxydothermus hydrogenoformans (strain ATCC BAA-161 / DSM 6008 / Z-2901).
